# low affinity immunoglobulin gamma Fc receptor II-a
KEGG ortholog K06472
Symbol: FCGR2A, CD32

Pathways:
- Phagosome (map04145)
- Osteoclast differentiation (map04380)
- Platelet activation (map04611)
- Neutrophil extracellular trap formation (map04613)
- Fc gamma R-mediated phagocytosis (map04666)
- Pathogenic Escherichia coli infection (map05130)
- Yersinia infection (map05135)
- Leishmaniasis (map05140)
- Staphylococcus aureus infection (map05150)
- Tuberculosis (map05152)
- Coronavirus disease - COVID-19 (map05171)
- Systemic lupus erythematosus (map05322)

Diseases:
- Systemic lupus erythematosus (H00080)
- Cystic fibrosis (H00218)
- Malaria (H00361)

Functional classification:
- KEGG Orthology (KO) > Brite Hierarchies > Protein families: genetic information processing > Membrane trafficking
- KEGG Orthology (KO) > Brite Hierarchies > Protein families: signaling and cellular processes > CD molecules
- Membrane trafficking > Endocytosis > Phagocytosis > Fc receptors
- CD molecules > Proteins

Genes in model organisms:
- Homo sapiens (human): FCGR2A
- Mus musculus (house mouse): Fcgr3
- Rattus norvegicus (rat): 134481532, Fcgr2al1

Cross-references:
- GO: 0019770

References:
- Stuart SG et al. Isolation and expression of cDNA clones encoding a human receptor for IgG (Fc gamma RII). J Exp Med 166:1668-84 (1987) PMID:2824655
- Lu J et al. Structural recognition and functional activation of FcgammaR by innate pentraxins. Nature 456:989-92 (2008) doi:10.1038/nature07468
